cepharanthine
Homo sapiens, Comparative Toxicogenomics Database, MeSH C006947

Cepharanthine results in increased expression of protein:
- LAMP1, SQSTM1 (PMID 39500397)
- MCL1, TP53 (PMID 31255635)

Cepharanthine results in decreased activity of protein:
- ABCB1 (PMID 15958061)
- KCNH2 (PMID 28551711)

Cepharanthine results in decreased expression of protein:
- MTOR, PARP1 (PMID 31255635)

Interactions in context:
- cepharanthine results in increased expression of and results in decreased cleavage of CTSD protein (PMID 39500397)

Effects on cell and tissue processes:
- cepharanthine results in increased apoptotic process, in Jurkat Cells (PMID 31255635)
- cepharanthine results in increased apoptotic process, in Brain, Cell Line, Tumor (PMID 39500397)
- cepharanthine results in increased autophagosome, in Brain, Cell Line, Tumor (PMID 39500397)
- [cepharanthine results in increased protein lipidation involved in autophagosome assembly] which results in increased autophagosome, in Brain, Cell Line, Tumor (PMID 39500397)
- cepharanthine results in decreased cell population proliferation, in Brain, Cell Line, Tumor (PMID 39500397)
- cepharanthine affects cellular calcium ion homeostasis, in Brain, Cell Line, Tumor (PMID 39500397)
- [cepharanthine affects cellular calcium ion homeostasis] which results in increased abundance of Calcium, in Brain, Cell Line, Tumor (PMID 39500397)
- cepharanthine results in decreased cellular metabolic process, in Brain, Cell Line, Tumor (PMID 39500397)
- Sirolimus inhibits the reaction [cepharanthine results in decreased cellular metabolic process], in Brain, Cell Line, Tumor (PMID 39500397)
- [cepharanthine affects mitotic cell cycle process] which results in increased G0 to G1 transition, in Brain, Cell Line, Tumor (PMID 39500397)
- [cepharanthine results in increased negative regulation of mitotic cell cycle] which results in decreased G0 to G1 transition, in Jurkat Cells (PMID 31255635)
- cepharanthine affects mitotic cell cycle process, in Brain, Cell Line, Tumor (PMID 39500397)
- [cepharanthine affects mitotic cell cycle process] which results in increased mitotic S phase, in Brain, Cell Line, Tumor (PMID 39500397)
- [cepharanthine results in increased negative regulation of mitotic cell cycle] which results in increased mitotic S phase, in Jurkat Cells (PMID 31255635)
- cepharanthine results in increased negative regulation of mitotic cell cycle, in Jurkat Cells (PMID 31255635)
- cepharanthine results in increased protein lipidation involved in autophagosome assembly, in Brain, Cell Line, Tumor (PMID 39500397)
